Pathway figure: Photodynamic therapy and the heme biosynthetic pathway
Paper: Photodynamic Therapy for the Treatment of Basal Cell Carcinoma: A Comprehensive Review of Randomized Controlled Trials. Ioannis-Alexios Koumprentziotis, et al. Dermatol Pract Concept. 2024 Apr;14(2). PMC11136039, F1

Caption: Photodynamic therapy and the heme biosynthetic pathway. Exogenous 5-aminolevulinic acid (ALA) or methyl aminolevulinate (MAL) enter the heme biosynthetic pathway and are gradually converted into Protoporphyrin IX (ppIX). The proper pre-defined wavelength of light, which is produced by the light source, activates ppIX. This reaction eventually produces reactive oxygen species (ROS), which destroy the target cancer cells
